Activation of BH3-only proteins

Organism: Homo sapiens
Source: Reactome R-HSA-114452; GO: positive regulation of protein localization to mitochondrion (GO:1903749)

Parent pathway: Intrinsic Pathway for Apoptosis
Contains the pathways:
- Activation of NOXA and translocation to mitochondria
- Activation of BMF and translocation to mitochondria
- Activation of BIM and translocation to mitochondria
- Activation of BAD and translocation to mitochondria
- Activation of PUMA and translocation to mitochondria

The BH3-only members act as sentinels that selectively trigger apoptosis in response to developmental cues or stress-signals like DNA damages. Widely expressed mammalian BH3-only proteins are thought to act by binding to and neutralizing their pro-survival counterparts. Activation of BH3-only proteins directly or indirectly results in the activation of proapoptotic BAX and BAK to trigger cell death. Anti-apoptotic BCL-2 or BCL-XL may bind and sequester BH3-only molecules to prevent BAX, BAK activation. The individual BH3-only members are held in check by various mechanisms with in the cells. They are recruited for death duties in response to death cues by diverse activation processes.The mechanisms involved in activation and release of BH3-only proteins for apoptosis will be discussed in this section.
The following figure has been reproduced here with the kind permission from the authors.
Evidence (PubMed): 12209154, 14634621

Members (sub-pathways included) (30): AKT1, AKT2, AKT3, BAD, BBC3, BCL2, BCL2L11, BID, BMF, DYNLL1, DYNLL2, E2F1, MAPK8, PMAIP1, PPP1R13B, PPP3CC, PPP3R1, SFN, TFDP1, TFDP2, TP53, TP53BP2, TP63, TP73, YWHAB, YWHAE, YWHAG, YWHAH, YWHAQ, YWHAZ